Clec7a (MGI:MGI:1861431)
Organism: Mus musculus
Type: Gene Ontology causal activity model

Annotated activities:
- Clec7a has (1->3)-beta-D-glucan binding [direct assay: PMID 14707091]
- Clec7a has (1->3)-beta-D-glucan immune receptor activity [direct assay: PMID 12719478]
- Clec7a acts causally upstream of or within positive regulation of phagocytosis [direct assay: PMID 14707091]
- Clec7a acts causally upstream of or within phagocytosis, recognition [direct assay: PMID 14707091]
- Clec7a acts causally upstream of or within detection of yeast [direct assay: PMID 14698225]
- Clec7a acts causally upstream of or within phagocytosis, engulfment [direct assay: PMID 14707091]
- Clec7a acts causally upstream of or within response to yeast [direct assay: PMID 12719478]
- Clec7a acts causally upstream of or within positive regulation of tumor necrosis factor production [direct assay: PMID 12719478]
- Clec7a acts causally upstream of or within response to molecule of fungal origin [direct assay: PMID 12719478]
- Clec7a acts causally upstream of or within cell surface pattern recognition receptor signaling pathway [direct assay: PMID 12719478]
- Clec7a acts causally upstream of or within cell-cell adhesion [direct assay: PMID 14698225]
- Clec7a has opsonin binding [direct assay: PMID 12163569]
- Clec7a has polysaccharide binding [direct assay: PMID 12163569]
Other statements:
- (1->3)-beta-D-glucan binding
- Clec7a (located in external side of plasma membrane (part of dendritic cell)) [direct assay: PMID 12163569]
- Clec7a (located in external side of plasma membrane (part of macrophage)) [direct assay: PMID 12163569]
- Clec7a (located in external side of plasma membrane (part of macrophage)) [direct assay: PMID 14726497]
- Clec7a (located in external side of plasma membrane (part of mature neutrophil)) [direct assay: PMID 12163569]
- Clec7a (located in external side of plasma membrane (part of monocyte)) [direct assay: PMID 12163569]
- Clec7a (located in external side of plasma membrane) [direct assay: PMID 12719478]